# 2,2-Dichloroacetaldehyde + H2O <=> 2,2-Dichloro-1,1-ethanediol
KEGG reaction R07095

## Equation
2,2-Dichloroacetaldehyde + H2O <=> 2,2-Dichloro-1,1-ethanediol

## Compounds
* H2O (C00001, H2O)
* 2,2-Dichloroacetaldehyde (C14858, C2H2Cl2O)
* 2,2-Dichloro-1,1-ethanediol (C14860, C2H4Cl2O2)

## Substrate-product pairs
* 2,2-Dichloroacetaldehyde / 2,2-Dichloro-1,1-ethanediol (RC01768)

## Pathways
* Metabolism of xenobiotics by cytochrome P450 (map00980)

## Comment
* oxidoreduction
